FCAR: innate immunity interactions
Curated in InnateDB. Organism: Homo sapiens.

- ELF1 interacts with FCAR (physical association; FCAR dna). unspecified method, PMID 12594283; electrophoretic mobility supershift assay, monocyte, histiocytic lymphoma cell, PMID 15928042
- FCAR physically associates with FCAR (physical association; FCAR dna). electrophoretic mobility supershift assay, monocyte, histiocytic lymphoma cell, PMID 15928042
- FCAR physically interacts with APCS (physical interaction). surface plasmon resonance, PMID 21383176
- FCAR physically interacts with CRP (physical interaction). surface plasmon resonance, PMID 21383176